Citrate cycle (TCA cycle) in Rothia mucilaginosa ATCC 25296
Subsystem of iRM23NL: Genome-scale metabolic model of Rothia mucilaginosa DSM20746 (BioModels MODEL2310240001), a genome-scale metabolic model of Rothia mucilaginosa ATCC 25296. It holds 3 reactions and 4 genes.

reaction | equation | compartment | EC | gene rule | PMID
MDH: Malate dehydrogenase | L-Malate + NAD+ <=> H+ + NADH + Oxaloacetate | cytosol | 1.1.1.299, 1.1.1.37 | ROTMU0001_RS07830 or cas3g [ROTMU0001_RS00590] | -
SUCOAS: Succinyl-CoA synthetase (ADP-forming) | ATP + CoA + Succinate <=> ADP + Phosphate + Succinyl-CoA | cytosol | 6.2.1.5 | sucC [ROTMU0001_RS03725] and sucD [ROTMU0001_RS03730] | -
PC: Pyruvate carboxylase | ATP + Bicarbonate + Pyruvate => ADP + H+ + Oxaloacetate + Phosphate | cytosol | 6.4.1.1 | - | -

Genes: ROTMU0001_RS07830, cas3g, sucC, sucD